N-(4-tert-butylphenyl)-4-(3-chloropyridin-2-yl)tetrahydropyrazine-1(2H)-carboxamide
organism not stated, Comparative Toxicogenomics Database, MeSH C475772

Interactions in context:
- N-(4-tert-butylphenyl)-4-(3-chloropyridin-2-yl)tetrahydropyrazine-1(2H)-carboxamide binds to and results in decreased activity of TRPV1 protein (PMID 16996476)
